# [histone H4]-N-methyl-L-lysine20 N-methyltransferase
EC 2.1.1.362
Class: Transferases > Transferring one-carbon groups > Methyltransferases
Systematic name: S-adenosyl-L-methionine:[histone H4]-N6-methyl-L-lysine20 N6-methyltransferase
Also called: KMT5B (gene name); KMT5C (gene name); SUV420H1 (gene name); SUV420H2 (gene name)

[Reaction]
- S-adenosyl-L-methionine + a [histone H4]-N6-methyl-L-lysine20 = S-adenosyl-L-homocysteine + a [histone H4]-N6,N6-dimethyl-L-lysine20

[Reactions in KEGG]
- S-Adenosyl-L-methionine + Protein N6-methyl-L-lysine <=> S-Adenosyl-L-homocysteine + Protein N6,N6-dimethyl-L-lysine (R04866)

[Substrates]
- S-adenosyl-L-methionine; [histone H4]-N6-methyl-L-lysine20

[Products]
- S-adenosyl-L-homocysteine; [histone H4]-N6,N6-dimethyl-L-lysine20

[Pathways]
- Lysine degradation (map00310)
- Metabolic pathways (map01100)

[Comment]
- This entry describes a group of enzymes that catalyse a single methylation of monomethylated lysine20 of histone H4 (H4K20m1, generated by EC 2.1.1.361, [histone H4]-lysine20 N-methyltransferase), forming the dimethylated form. This modification is broadly distributed across the genome and is likely important for general chromatin-mediated processes. The double-methylated form of lysine20 in histone H4 is the most abundant methylation state of this residue and is found on ~80% of all histone H4 molecules. Full activity of the enzyme requires that the lysine at position 9 of histone H3 is trimethylated.

[Orthologs]
- [histone H4]-N-methyl-L-lysine20 N-methyltransferase (SUV420H, K11429): human KMT5B, KMT5C

[History]
- EC 2.1.1.362 created 1976 as EC 2.1.1.43, modified 1982, modified 1983, part transferred 2019 to EC 2.1.1.362

[References]
- Schotta G et al. A silencing pathway to induce H3-K9 and H4-K20 trimethylation at constitutive heterochromatin. Genes Dev 18:1251-62 (2004) PMID:15145825
- Jorgensen S et al. Histone H4 lysine 20 methylation: key player in epigenetic regulation of genomic  integrity. Nucleic Acids Res 41:2797-806 (2013) PMID:23345616
- Wu H et al. Crystal structures of the human histone H4K20 methyltransferases SUV420H1 and SUV420H2. FEBS Lett 587:3859-68 (2013) PMID:24396869
- Southall SM et al. A novel route to product specificity in the Suv4-20 family of histone H4K20 methyltransferases. Nucleic Acids Res 42:661-71 (2014) PMID:24049080
- Weirich S et al. Specificity of the SUV4-20H1 and SUV4-20H2 protein lysine methyltransferases and  methylation of novel substrates. J Mol Biol 428:2344-2358 (2016) PMID:27105552
